Gautam2020-Metabolic network of Thermotoga sp. Strain RQ7 (BioModels BIOMD0000001092): Fatty acid biosynthesis
Organism: Thermotoga sp. RQ7
4 reactions and 4 genes.
The model assigns no subsystems; reactions are grouped by the KEGG pathway of their KEGG reaction, so a group may be only a fragment of its pathway.

- Acetyl_CoA + H2O → N-Acetyl-L-glutamate + CoA in the cytosol. Acetyl-CoA  transacylase (without ACP) (EC 2.3.1.180, 2.3.1.85, 2.3.1.86, 2.3.1.179, 2.3.1.-, 2.3.1.38, 2.3.1.41), encoded by TRQ7_RS00635.
- N-Acetyl-L-glutamate + Malonyl → Acetoacetyl + CO2 in the cytosol. Beta-ketoacyl-ACP synthase (EC 2.3.1.180, 2.3.1.85, 2.3.1.86, 2.3.1.179, 2.3.1.-, 2.3.1.41), encoded by TRQ7_RS00635.
- Acetyl_CoA + ATP + Bicarbonate → ADP + H + Malonyl-CoA + Phosphate in the cytosol. Acetyl-CoA carboxylase (EC 6.4.1.2), encoded by TRQ7_RS01065 and TRQ7_RS01075.
- Malonyl-CoA ⇌ CoA + Malonyl in the cytosol. Malonyl-CoA-ACP transacylase (EC 2.3.1.85, 2.3.1.86, 2.3.1.0, 2.3.1.39, 2.3.1.-), encoded by TRQ7_RS00655.